MNXR151935: 3-polyprenyl-4-hydroxy-5-methoxybenzoate carboxy-lyase (2-polyprenyl-6-methoxyphenol-forming)

Reaction: CO2 + 2-Polyprenyl-6-methoxyphenol = 3-Polyprenyl-4-hydroxy-5-methoxybenzoate
Mass and charge balanced.
Compounds:
- CO2 (MNXM13; chebi:16526), CO2, charge 0, SMILES O=C=O
- 2-Polyprenyl-6-methoxyphenol (MNXM736937; chebi:81179), C17H24O2, charge 0, SMILES COC1=CC=CC(C/C=C(\C)CCC=C(C)C)=C1O
- 3-Polyprenyl-4-hydroxy-5-methoxybenzoate (MNXM737010; chebi:81182), C18H24O4, charge 0, SMILES COC1=CC(C(=O)O)=CC(C/C=C(\C)CCC=C(C)C)=C1O
EC numbers: 4.1.1.-

The same reaction in each source database:
- KEGG R08772 (3-polyprenyl-4-hydroxy-5-methoxybenzoate carboxy-lyase (2-polyprenyl-6-methoxyphenol-forming)): 3-Methoxy-4-hydroxy-5-polyprenylbenzoate <=> 2-Polyprenyl-6-methoxyphenol + CO2
